Reaction: 2 Fe(II)-[cytochrome b5] (MNXM1090125) + a (9Z)-octadecenoyl-containing glycerolipid (MNXM65474) + O2 (MNXM735438) = 2 Fe(III)-[cytochrome b5] (MNXM1090126) + a (9Z,12Z)-octadecadienoyl-containing glycerolipid (MNXM162256) + 2 H2O (WATER)
Not balanced or not checked.
Compounds:
- Fe(II)-[cytochrome b5] (MNXM1090125; rheaG:10438)
- a (9Z)-octadecenoyl-containing glycerolipid (MNXM65474; chebi:88240), C18H33O*, charge 0, SMILES [*]C(=O)CCCCCCC/C=C\CCCCCCCC
- O2 (MNXM735438; chebi:15379), O2, charge 0, SMILES O=O
- Fe(III)-[cytochrome b5] (MNXM1090126; rheaG:10439)
- a (9Z,12Z)-octadecadienoyl-containing glycerolipid (MNXM162256; chebi:88351), C18H31O*, charge 0, SMILES [*]C(=O)CCCCCCC/C=C\C/C=C\CCCCC
- H2O (WATER; mnx:WATER), H2O, charge 0, SMILES [H]O[H]

The same reaction in each source database:
- Rhea: a (9Z)-octadecenoyl-containing glycerolipid + 2 Fe(II)-[cytochrome b5] + O2 + 2 H(+) = a (9Z,12Z)-octadecadienoyl-containing glycerolipid + 2 Fe(III)-[cytochrome b5] + 2 H2O

Names: acyl-lipid omega-6 desaturase (cytochrome b5)
EC numbers: 1.14.19.22 (acyl-lipid omega-6 desaturase (cytochrome b5))
Source identifiers: Rhea 46332
MetaNetX MNXR168851
